Pathway figure: Dominant negative LMP1 inhibits proliferation of CAEBV T cells
Paper: Role of latent membrane protein 1 in chronic active Epstein–Barr virus infection-derived T/NK-cell proliferation. Takuto Ito, et al. Cancer Med. 2014 Aug;3(4):787-795. PMC4303147, F4
Possible Homo sapiens genes, matched automatically to the figure's text: TRADD, RELB, IRF7

Caption: Dominant negative LMP1 inhibits proliferation of CAEBV T cells. (A) An illustration of the LMP1 signal pathway. LMP1 molecules form an oligomer that is required for its signaling activity (the oligomer is designated as a dimer for simplification). (B) DN-LMP1 has point mutations that modify the PXQXT motif in the TES1 domain to AXAXT and the YYD in the tail of TES2 to IID, resulting in the dysregulated signaling activity. (C) The growth rates of Jurkat and SNT16 cells were assessed after transient transfection with empty vector (Vec) or DN-LMP1 (DN). Experiments were performed in triplicate and data are presented as means with standard errors. Western blotting results for the expression of LMP1, phospho-AKT (pAKT), AKT, and actin are shown underneath the growth bars.
